# HPV E5 to PDGFR-PI3K signaling pathway
KEGG network element N00368, Homo sapiens
Type: Pathogen

Definition:
E5 -> PDGFRB

Steps:
1) E5 (Alphapapillomavirus protein E5) activates PDGFRB.

Perturbants:
K21812 (E5)  E5; HPV protein E5

Genes:
PDGFRB; platelet derived growth factor receptor beta (GeneID 5159)

Network maps:
Human papillomavirus (HPV) (nt06166)

Pathways:
Human papillomavirus infection (hsa05165)

Diseases:
Cervical cancer (H00030)

References:
DiMaio D and Petti LM. The E5 proteins. Virology 445:99-114 (2013) PMID:23731971
Venuti A et al. Papillomavirus E5: the smallest oncoprotein with many functions. Mol Cancer 10:140 (2011) PMID:22078316
